Text mining of the figure suggests these Homo sapiens genes: SMAD4, CTNNB1, RUNX2, MSC

Caption: Schematic diagram for the activation of BMPs, Wnt, and MAPK pathways by phytochemicals treatment. Multiple signaling pathways regulate human mesenchymal stem cells osteoblastic differentiation, mainly including BMPs, Wnt, and MAPK. Some plant-derived bioactives could activate certain signaling pathway. Through the coordination of other pathways, then downstream molecules translocate into the nuclei where there is interaction with transcription factors such as Runx2 and Osx via which they regulate bone-related genes expression and play different roles at different stages of osteogenesis.
Paper: Plants and Their Bioactive Constituents in Mesenchymal Stem Cell-Based Periodontal Regeneration: A Novel Prospective. Wenqing Xue, et al. Biomed Res Int. 2018;2018:7571363. PMC6098897, F2
Pathway figure: Schematic diagram for the activation of BMPs, Wnt, and MAPK pathways by phytochemicals treatment
